Fatty acid biosynthesis in Helicobacter pylori (strain HPAG1)

Class: Lipid metabolism

Member: Acyl carrier protein, gene acpP (HPAG1_0538), UniProt Q1CTW7
  Location: Cytoplasm
  Function: Carrier of the growing fatty acid chain in fatty acid biosynthesis.
  Evidence for the pathway: by sequence model
Member: Beta-ketoacyl-[acyl-carrier-protein] synthase III, gene fabH (HPAG1_0196), UniProt Q1CUV9, EC 2.3.1.180
  malonyl-[ACP] + acetyl-CoA + H(+) = 3-oxobutanoyl-[ACP] + CO2 + CoA [RHEA:12080]
  Location: Cytoplasm
  Function: Catalyzes the condensation reaction of fatty acid synthesis by the addition to an acyl acceptor of two carbons from malonyl-ACP. Catalyzes the first condensation reaction which initiates fatty acid synthesis and may therefore play a role in governing the total rate of fatty acid production. Possesses both acetoacetyl-ACP synthase and acetyl transacylase activities. Its substrate specificity determines the biosynthesis of branched-chain and/or straight-chain of fatty acids.
  Evidence for the pathway: by sequence model
